DNA (cytosine-5)-methyltransferase 3B (gene DNMT3B, UniProt Q9UBC3, HMDBP02251, locus 20q11.2); also called DNA MTase HsaIIIB, DNA methyltransferase HsaIIIB, Dnmt3b, M.HsaIIIB

Organism: Homo sapiens
EC: 2.1.1.37
Location: Nucleus
General function: Involved in DNA binding
Specific function: Required for genome-wide de novo methylation and is essential for the establishment of DNA methylation patterns during development. DNA methylation is coordinated with methylation of histones. May preferentially methylates nucleosomal DNA within the nucleosome core region. May function as transcriptional co-repressor by associating with CBX4 and independently of DNA methylation. Seems to be involved in gene silencing (By similarity). In association with DNMT1 and via the recruitment of CTCFL/BORIS, involved in activation of BAG1 gene expression by modulating dimethylation of promoter histone H3 at H3K4 and H3K9. Isoforms 4 and 5 are probably not functional due to the deletion of two conserved methyltransferase motifs. Function as transcriptional corepressor by associating with ZHX1.
Domains: PWWP (PF00855), DNA_methylase (PF00145)

Reactions:
S-Adenosylmethionine + DNA = S-Adenosylhomocysteine + DNA containing 5-methylcytosine (experimental data)
S-Adenosylmethionine + DNA cytosine = S-Adenosylhomocysteine + DNA 5-methylcytosine (experimental data; R04858)

Associated metabolites:
S-Adenosylmethionine; S-Adenosylhomocysteine; 5-Methylcytosine

Pathways:
Cysteine and methionine metabolism (map00270)

Gene Ontology:
Biological process: response to ionizing radiation; response to drug; positive regulation of gene expression; negative regulation of transcription from RNA polymerase II promoter; regulation of gene expression by genetic imprinting; cellular response to amino acid stimulus; DNA methylation involved in embryo development; DNA methylation on cytosine within a CG sequence; methylation-dependent chromatin silencing; S-adenosylhomocysteine metabolic process; S-adenosylmethioninamine metabolic process; negative regulation of histone H3-K9 methylation; positive regulation of histone H3-K4 methylation; positive regulation of neuron differentiation; protein complex localization
Cellular component: chromosome, centromeric region; cytoplasm; nucleus; nuclear heterochromatin
Function: cation binding; ion binding; metal ion binding; binding; transition metal ion binding; zinc ion binding; nucleic acid binding; dna binding
Molecular function: transcription corepressor activity; DNA (cytosine-5-)-methyltransferase activity; DNA (cytosine-5-)-methyltransferase activity, acting on CpG substrates; unmethylated CpG binding; metal ion binding
Process: metabolic process; macromolecule metabolic process; cellular macromolecule metabolic process; dna metabolic process; dna methylation; dna alkylation; dna modification

References:
PMID 11780052, PMID 16682412, PMID 10433969, PMID 12145218, PMID 10325416, PMID 16357870, PMID 17200670, PMID 10647011, PMID 11735126, PMID 18413740, PMID 18567530, PMID 10555141, PMID 10588719, PMID 11102980, PMID 15580563